PAFAH1B1: pathway-derived functional interactions
Reactome functional interaction network. Organism: Homo sapiens.

PAFAH1B1 acts on [activation, same complex, same reaction, shared input] CDC42.
PAFAH1B1 acts on [activation] RAC1, RHOA.
PAFAH1B1 acts on [catalysis] RAB8A.
PAFAH1B1 is acted on by [activation, same complex, shared input] RELN, VLDLR.
PAFAH1B1 is acted on by [activation] CDK4, CSNK2A1, SEPTIN2.
PAFAH1B1 is acted on by [catalysis, same complex, shared input] PLK1.
PAFAH1B1 is acted on by [catalysis, same complex] CDK1.
PAFAH1B1 is acted on by [catalysis] CCNB1, CCNB2, ESPL1.
PAFAH1B1 is acted on by [expression control] SP1.
PAFAH1B1 is functionally linked, without direction, to [same complex, same reaction, shared input] DIAPH2, DYNLL1.
PAFAH1B1 is functionally linked, without direction, to [same complex, shared input] AHCTF1, AHI1, AJUBA, AURKB, B9D1, B9D2, BIRC5, BORA, BUB1, BUB1B, BUB3, C2CD3, CC2D2A, CDC20, CDCA5, CDCA8, CENPA, CENPC, CENPE, CENPF, CENPH, CENPI, CENPK, CENPL, CENPM, CENPN, CENPO, CENPP, CENPQ, CENPS, CENPT, CENPU, CEP164, CEP83, CEP89, CKAP5, CLASP1, CLASP2, CLIP1, DAB1, DCTN2, DCTN3, DCTN6, DNAH1, DNAH5, DNAH8, DSN1, DYNC1H1, DYNC1I1, DYNC1I2, DYNC1LI1, DYNC1LI2, DYNLL2, DYNLT1, EML4, ERCC6L, FBF1, HEL-36, HMMR, INCENP, IQGAP1, ITGB3BP, KATNA1, KIF18A, KIF2A, KIF2B, KIF2C, KNL1, KNTC1, MAD1L1, MAD2L1, MAP1B, MAPRE1, MARK4, MIS12, MKS1, MZT1, MZT2A, MZT2B, NDC80, NDE1, NDEL1, NEDD1, NME7, NPHP1, NPHP4, NSL1, NUDC, NUF2, NUMA1, NUP107, NUP133, NUP160, NUP37, NUP43, NUP85, NUP98, PAFAH1B2, PAFAH1B3, PDS5A, PDS5B, PLA2G7, PMF1, PPP1CC, RAB11A, RAB3IP, RAD21, RANBP2, RANGAP1, RCC2, RPGRIP1L, RPS27, SCLT1, SEC13, SEH1L, SGO1, SGO2, SKA1, SKA2, SMC1A, SMC3, SPC24, SPC25, SPDL1, STAG1, STAG2, TAOK1, TCTN1, TCTN2, TCTN3, TMEM216, TMEM67, TPX2, TTBK2, TUBG1, TUBG2, TUBGCP2, TUBGCP3, TUBGCP4, TUBGCP5, TUBGCP6, WAPL, XPO1, ZW10, ZWILCH, ZWINT.
PAFAH1B1 is functionally linked, without direction, to [same complex] ACTR10, ACTR1A, AKAP9, ALMS1, AURKA, CAPZA1, CAPZA2, CAPZA3, CAPZB, CCP110, CDK5RAP2, CEP131, CEP135, CEP152, CEP162, CEP192, CEP250, CEP290, CEP41, CEP43, CEP57, CEP63, CEP70, CEP72, CEP76, CEP78, CEP97, CETN2, CNTRL, CPAP, CSNK1D, CSNK1E, DCTN1, DCTN4, DCTN5, HAUS1, HAUS2, HAUS3, HAUS4, HAUS5, HAUS6, HAUS7, HAUS8, HSP90AA1, IQCB1, KIF24, NEK2, NINL, ODF2, OFD1, PCM1, PCNT, PLK4, PPP2R1A, PRKACA, PRKAR2B, SDCCAG8, SFI1, SSNA1, TUBA1A, TUBA4A, TUBB, TUBB4A, TUBB4B, YWHAE, YWHAG.
PAFAH1B1 is functionally linked, without direction, to [shared input] BICD1, CALM3, GALNT1, GALNT2, RAB6A.